Pathway figure: Interactions of coronavirus proteins with metabolic pathways
Paper: The current landscape of coronavirus-host protein–protein interactions. Laure Perrin-Cocon, et al. J Transl Med. 2020;18:319. PMC7432461, F3
Possible Homo sapiens genes, matched automatically to the figure's text: ACADM, ACSL3, ACSL5, PLD3, FPGS, DHRS9, POLR2B, POLD1, HSD17B4, PCYT2, LPIN3, SPTLC2, THTPA, POLA2, POLA1, PRIM2, PRIM1, PPT1, PTGES2, ALDH3A2, AGPS, RRM2, IMPDH2, ADK, ADA, CYP51A1, XDH, NT5C2, DCTPP1, ANPEP, BPNT1, NDUFA13, GPAA1, CHPF2, CHPF, NDUFB9, ATP6V1G1, NDUFA10, PIGO, GALNT2, MOGS, STT3B, ATP6V1A, ALG5, ALG8, ALG11, ENO1, ENO3, PIGS, GANAB, MAT2B, MAT2A, COMT, MTMR3, ISYNA1, UGP2, FAHD1, AASS, DNMT1, NANS, GNE

Caption: Interactions of coronavirus proteins with metabolic pathways. Coronavirus-interacting proteins that are involved in cellular metabolism are displayed (i.e. with the KEGG tag “metabolic pathway”). Host factors were clustered and colored according to the specific pathways they belong to using KEGG annotation
